Phospholipid metabolism in Streptococcus pyogenes serotype M18 (strain MGAS8232)

Class: Lipid metabolism

Member: Phosphate acyltransferase, gene plsX (spyM18_0023), UniProt Q8P317, EC 2.3.1.274
  a fatty acyl-[ACP] + phosphate = an acyl phosphate + holo-[ACP] [RHEA:42292]
  Location: Cytoplasm
  Function: Catalyzes the reversible formation of acyl-phosphate (acyl-PO(4)) from acyl-[acyl-carrier-protein] (acyl-ACP). This enzyme utilizes acyl-ACP as fatty acyl donor, but not acyl-CoA.
  Evidence for the pathway: by sequence model
Member: Glycerol-3-phosphate acyltransferase, gene plsY (spyM18_0966), UniProt P67170, EC 2.3.1.275
  an acyl phosphate + sn-glycerol 3-phosphate = a 1-acyl-sn-glycero-3-phosphate + phosphate [RHEA:34075]
  Location: Cell membrane; Multi-pass membrane protein
  Evidence for the pathway: by sequence model
